# MAT1A
Organism: Homo sapiens

Complexes listed under this subunit:
Methionine adenosyltransferase alpha1 beta-v1: MAT1A, MAT2B [CORUM; PMID 25075345]
Methionine adenosyltransferase complex variant 1: MAT1A x4 [ComplexPortal, PDB; PMID 14755292, 37917677, 12163144; PDB:2obv, PDB:8swa, PDB:6sw5, PDB:6sw6]